# guanidinobutyrase
KEGG ortholog K12255
Symbol: gbuA
EC: 3.5.3.7

[Reactions catalysed]
* 4-Guanidinobutanoate + H2O <=> 4-Aminobutanoate + Urea (R01990)

[Pathways]
* Arginine and proline metabolism (map00330)
* Metabolic pathways (map01100)

[Functional classification]
* Enzymes > 3. Hydrolases > 3.5  Acting on carbon-nitrogen bonds, other than peptide bonds > 3.5.3  In linear amidines > 3.5.3.7  guanidinobutyrase

[Genes in model organisms]
* Pseudomonas aeruginosa PAO1: gbuA

[Cross-references]
* COG: COG0010
* GO: 0047971

[References]
* Yang Z and Lu CD. Functional genomics enables identification of genes of the arginine transaminase pathway in Pseudomonas aeruginosa. J Bacteriol 189:3945-53 (2007) doi:10.1128/JB.00261-07
